Reaction: Asparaginyl-Tyrosyl-Phenylalanine [side 1] = Asparaginyl-Tyrosyl-Phenylalanine [side 2]
Mass and charge balanced. Transport between compartments.
Compounds:
- Asparaginyl-Tyrosyl-Phenylalanine (MNXM744644; biggM:asntyrphe), C22H26N4O6, charge 0, SMILES NC(=O)C[C@@H](N)C(=O)N[C@@H](CC1=CC=C(O)C=C1)C(=O)N[C@H](CC1=CC=CC=C1)C(=O)O

The same reaction in each source database:
- BiGG: Asparaginyl-Tyrosyl-Phenylalanine [model boundary] = Asparaginyl-Tyrosyl-Phenylalanine [extracellular]

Names: Exchange of AsntyrPhe

Source identifiers: BiGG EX_asntyrphe_e
MetaNetX MNXR156710
